# The Eukaryotic Inner Membrane Peptidase Complex (IMPC) Family (TC 9.B.391)

Transporter Classification Database family. Class 9: Incompletely Characterized Transport Systems; subclass 9.B: Putative transport proteins.

The Eukaryotic Inner Membrane Peptidase Complex (IMPC) Family The mitochondrial inner membrane peptidase IMP of Saccharomyces cerevisiae is required for proteolytic processing of certain mitochondrially and nucleus-encoded proteins during their export from the matrix into the inner membrane or the intermembrane space (Esser et al. 2004). The membrane-associated signal peptidase complex is composed of the two catalytic subunits, Imp1 and Imp2, and the Som1 protein. The IMP subunits are thought to function in membrane association, interaction and stabilisation of subunits, substrate specificity, and proteolysis. Esser et al. 2004 analysed inner membrane peptidase mutants and substrates to gain more insight into the functions of various domains and investigate the basis for substrate recognition. Certain conserved glycine residues in the second and third conserved regions of Imp1 and Imp2 are important for stabilisation of the Imp complex and for the proteolytic activity of the subunits, respectively. The non-conserved C-terminal parts of the Imp subunits are important for their proteolytic activities. The C-terminal region of Imp2, comprising a predicted second transmembrane segment, is dispensable for the stability of Imp2 and Imp1, and cannot functionally substitute for the C-terminal segment of Imp1. Alteration of the Imp2 cleavage site in cytochrome c(1) (from A/M to N/D) revealed the specificity of the Imp2 peptidase. They identified Gut2, the mitochondrial FAD-dependent glycerol-3-phosphate dehydrogenase, as a substrate for Imp1. Failure to cleave the Gut2 precursor may contribute to the pet phenotype of certain imp mutants. Gut2 is associated with the inner membrane, and is essential for growth on glycerol-containing medium (Esser et al. 2004). The peptidase components are homologous to eukaryotic and prokaryotic signal peptidases, (TC#s 1.A.54.3 (eukaryotic) and 9.B.220.2 and 9.B.252.3 (prokaryotic), respectively. See also, TC# 9.B.291.1.2.